Organism: Rattus norvegicus
Source: PhosphoSitePlus regulatory sites

Modified sites with a known effect (1):
- T238 phosphorylation: RPVYPTKtFPNHYSI | domain Phosphodiest | function: enzymatic activity, inhibited | PMID 8917428

Protein: Enpp1 (ectonucleotide pyrophosphatase/phosphodiesterase 1)
Protein type: Carbohydrate Metabolism - starch and sucrose; Cofactor and Vitamin Metabolism - nicotinate and nicotinamide; Cofactor and Vitamin Metabolism - pantothenate and CoA biosynthesis; Cofactor and Vitamin Metabolism - riboflavin; EC 3.1.4.1; EC 3.6.1.9; KINASE; Membrane protein, integral; Motility/polarity/chemotaxis; Nucleotide Metabolism - purine; Phosphatase (non-protein); Phosphodiesterase
UniProt: Q924C3
